MNXR177703: RXN0-5414.c

Reaction: acetate (MNXM26) + partially N-deacetylated poly-beta-1,6-N-acetyl-D-glucosamine (MNXM732300) = CPD0-1192 (MNXM726758) + H2O (WATER)
Mass and charge balanced.

The same reaction in each source database:
- ModelSEED rxn26341 (RXN0-5414.c): H2O + CPD0-1192 = Acetate + partially N-deacetylated poly-beta-1,6-N-acetyl-D-glucosamine
- ModelSEED rxn26342 (RXN0-5414.p): H2O + CPD0-1192 = Acetate + partially N-deacetylated poly-beta-1,6-N-acetyl-D-glucosamine
